aqp8b (ZFIN:ZDB-GENE-080220-47)
Organism: Danio rerio
Type: Gene Ontology causal activity model

Annotated activities:
- aqp8b has water transmembrane transporter activity [PMID 20149227]